Organism: Escherichia coli K-12 MG1655
EC: 2.7.7.19
Location: Cytoplasmic
General function: Involved in RNA binding
Specific function: Polymerase that creates the 3' poly(A) tail found in some mRNA's. Seems to be involved in plasmid copy number control

## Reactions
Adenosine triphosphate + RNA <=> Pyrophosphate + RNA
Adenosine triphosphate + RNA(n) => Pyrophosphate + RNA(n+1)

## Metabolites
Adenosine triphosphate; Pyrophosphate

## Gene Ontology
Function: adenylyltransferase activity; binding; catalytic activity; nucleic acid binding; nucleotidyltransferase activity; polynucleotide adenylyltransferase activity; RNA binding; transferase activity; transferase activity, transferring phosphorus-containing groups
Process: cellular macromolecule metabolic process; macromolecule metabolic process; metabolic process; mRNA 3'-end processing; mRNA polyadenylation; mRNA processing; RNA metabolic process; RNA processing

## References
PMID 12068810, PMID 9278503, PMID 1438224, PMID 8202364, PMID 16738553, PMID 2537812, PMID 1691435, PMID 10361280

Protein: Poly(A) polymerase (pcnB, b0143, UniProt P0ABF1); also called PAP, Plasmid copy number protein